Pathway figure: Two proposed models of ephrin-B reverse signaling in palatal EMT based on current evidence
Paper: Ephrin regulation of palate development. M. Douglas Benson, et al. Front Physiol. 2012;3:376. PMC3458271, Figure 2
Automatic matches of the figure's words to Homo sapiens gene names (unchecked): TGFB3, MTOR, STAT3

Caption: Two proposed models of ephrin-B reverse signaling in palatal EMT based on current evidence. Pathway 1 places ephrin signaling downstream of Tgfß3 signaling such that Tgfß3 stimulates expression of EphBs and/or ephrin-Bs, leading to activation of PI3K signaling. In pathway 2, Tgfß3 and ephrin-B signaling act in parallel to stimulate PI3K together. Pathways 1 and 2 are not mutually exclusive.
